Transcription factor: CTNNB1 (catenin beta 1)
Organism: Homo sapiens
Source: CollecTRI
Content: signed transcription factor to target gene interactions collected from curated and text-mined resources

Activated targets (286):
- ABCB1: TFactS; PMID 10987283, 12154096, 15592430
- ADGRG2 (adhesion G protein-coupled receptor G2): TFactS; PMID 12782598
- AFF3 (ALF transcription elongation factor 3): SIGNOR; PMID 26214578
- AKAP13: TFactS; PMID 12782598
- AKT1 (AKT serine/threonine kinase 1): TFactS; PMID 15888491
- AKT2: Pavlidis2021; PMID 21636708
- ALDH1A1: TFactS; PMID 12782598
- ALDH3A2: TFactS; PMID 12782598
- AMHR2: TFactS; PMID 12724325
- APCDD1: TFactS; PMID 12384519
- APOD: TFactS; PMID 12782598
- AR: TFactS, TRRUST; PMID 16141201, 16474850
- ARHGAP26: TFactS; PMID 15592430
- ARL4A: TFactS; PMID 12782598
- ASCL1: Pavlidis2021; PMID 15031118
- ASNS: TFactS; PMID 16132617
- ATOH1: Pavlidis2021; PMID 19864427
- AXIN2: NTNU curated, Pavlidis2021, TFactS; PMID 11809808, 11809809, 11940574, 12711682, 15473860, 22615875, 24447505
- BAMBI: TFactS; PMID 12782598, 14660579
- BCL2: TFactS; PMID 12782598, 16288908, 17404573
- BCL2L1: TFactS; PMID 16339534
- BCL2L2 (BCL2 like 2): Pavlidis2021, TFactS; PMID 19124064
- BIK: TFactS; PMID 15592430
- BIRC5: TFactS, TRRUST; PMID 11517919, 16288908, 17005722, 19662654, 19778454
- BIRC7: TFactS; PMID 17660948
- BMP2: TFactS; PMID 15579438
- BTRC: TFactS; PMID 10882123, 15473860
- CAPN2: TFactS; PMID 12907606
- CCL2: TFactS; PMID 16003740
- CCN2: Pavlidis2021, TFactS; PMID 12200448, 20571031
- CCN4 (cellular communication network factor 4): SIGNOR, TFactS; PMID 10716946, 12154096
- CCN5: TFactS; PMID 12154096
- CCND1: Pavlidis2021, SIGNOR, TFactS, TRRUST; PMID 10201372, 10318916, 10915780, 11943708, 12095419, 12589056, 12782598, 14557550, 15111320, 15592430, 15735151, 16628468 and 7 more
- CCND3: TFactS; PMID 14557550
- CD14: TFactS; PMID 15642117
- CD4: TFactS; PMID 16585583
- CD44: TFactS, TRRUST; PMID 10027409, 12782598, 17724465, 18483247
- CDC6: TFactS; PMID 16132617
- CDH3: TFactS; PMID 17292359
- CDX1: NTNU curated, TFactS; PMID 10934025, 11997022, 12242722, 12446687
- CDX2: NTNU curated; PMID 17468517
- CDX4: TFactS; PMID 16309666
- CEACAM1: TFactS; PMID 12782598
- CEACAM5: TFactS; PMID 15890249
- CEACAM6 (CEA cell adhesion molecule 6): TFactS; PMID 15890249
- CER1: TFactS (sign from the factor's usual mode); PMID 10525541
- CHGA: TRRUST (sign from the factor's usual mode); PMID 21551321
- CLDN1: NTNU curated; PMID 22719836
- CLDN2: SIGNOR, TFactS, TRRUST; PMID 14751232
- CNN2: TFactS; PMID 12782598
- COPS5 (COP9 signalosome subunit 5): Pavlidis2021 (sign from the factor's usual mode); PMID 18593980
- CRAT (carnitine O-acetyltransferase): TFactS; PMID 12782598
- CRIPTO: TFactS; PMID 17291450
- CRYBG1: TFactS; PMID 12782598
- CST4: TFactS; PMID 12782598
- CTNNA2: TFactS; PMID 12782598
- CTNND2: TFactS; PMID 12782598
- CXCL6 (C-X-C motif chemokine ligand 6): TFactS; PMID 16132617
- CXCL8: TFactS; PMID 12200448, 16132617
- CYP24A1: TFactS; PMID 12782598
- CYP26A1 (cytochrome P450 family 26 subfamily A member 1): TFactS; PMID 16885356
- CYP2B6: TFactS; PMID 15471898
- DBH: TFactS; PMID 12782598
- DCT: TFactS; PMID 12032083
- DDX17: TFactS; PMID 12782598
- DEFA5: TFactS; PMID 12782598
- DIO2: TFactS; PMID 12782598
- DKK1: TFactS; PMID 15592430, 15592505
- DKK4: TFactS; PMID 18408752
- DLL1: TFactS; PMID 15545629
- DMP1: TFactS; PMID 19213727
- DNMT1 (DNA methyltransferase 1): TFactS; PMID 12538344
- DPEP1: TFactS; PMID 12782598
- DUSP6: TFactS; PMID 15592430
- DYNC1I1: TFactS; PMID 15592430
- E2F1: Pavlidis2021, TFactS (sign from the factor's usual mode); PMID 19900401
- ECM1 (extracellular matrix protein 1): TFactS; PMID 12782598, 15642117
- EDN1 (endothelin 1): Pavlidis2021, TFactS; PMID 15558022, 16291872
- EDN3: TFactS; PMID 12782598
- EMP1: TFactS; PMID 12154096
- EMX2: TFactS; PMID 17693601
- EN2: TFactS (sign from the factor's usual mode); PMID 10495268
- ENAH (ENAH actin regulator): Pavlidis2021; PMID 22615875
- ENAM (enamelin): Pavlidis2021 (sign from the factor's usual mode); PMID 20599763
- ENC1: TFactS; PMID 11691783
- ENPP2: TFactS; PMID 15592430, 15642117
- ENTREP1: TFactS; PMID 12782598
- EPB41L4A: TFactS; PMID 10874211
- EPCAM: TFactS; PMID 18006828
- EPHB2: TFactS; PMID 12408869
- EPHB3: TFactS; PMID 12408869, 12782598
- ETV5: TFactS; PMID 15592430
- F13A1: TFactS; PMID 12782598
- FGF18: Pavlidis2021, TFactS; PMID 14559787, 17158875
- FGF20: TFactS; PMID 15592430
- FGF9 (fibroblast growth factor 9): TFactS; PMID 12782598, 16452189
- FN1: TFactS (sign from the factor's usual mode); PMID 10409747
- FOSL1: TFactS; PMID 9990071
- FOXA2: SIGNOR; PMID 22945641
- FOXN1: TFactS; PMID 12379851
- FRK: TFactS; PMID 16132617
- FSCN1: TFactS; PMID 17638895
- FST: TFactS, TRRUST; PMID 15579438, 18948405, 24667650
- FUT1: TFactS; PMID 15592430
- FUT8 (fucosyltransferase 8): TFactS; PMID 17273793
- FZD3: TFactS; PMID 15473860
- FZD7: TFactS; PMID 12095419, 15473860
- GAD1: TFactS; PMID 12782598, 15592430
- GAST: TFactS; PMID 15292219, 16139800
- GJA1: TFactS; PMID 11943708
- GLCE: TFactS, TRRUST; PMID 15853773, 22805760
- GLI2: TFactS, TRRUST; PMID 19797115
- GLI3: TFactS; PMID 18057099
- GLUL: TFactS; PMID 17006929
- GPX2: TFactS; PMID 12782598
- GREM2: TFactS; PMID 17222801
- HERPUD1: TFactS; PMID 12153396
- HES1: Pavlidis2021 (sign from the factor's usual mode); PMID 21956839
- HES7: Pavlidis2021; PMID 23326414
- HILPDA (hypoxia inducible lipid droplet associated): IntAct (sign from the factor's usual mode); PMID 15930302
- HMGA1: Pavlidis2021 (sign from the factor's usual mode); PMID 22961697
- HOXB4: TFactS; PMID 12717450
- HSD17B2: TFactS; PMID 12782598
- HTRA1: TFactS; PMID 12782598
- ID2: NTNU curated, TFactS; PMID 11572874, 12095419
- ID3 (inhibitor of DNA binding 3): TFactS; PMID 12782598
- IDO1: TFactS; PMID 12782598
- IFITM1: TFactS; PMID 12782598
- IGF1: TFactS; PMID 12154096
- IGF2: TFactS; PMID 12154096
- IHH: TFactS; PMID 12782598
- IKBKG: TFactS; PMID 15473860
- IL1R1 (interleukin 1 receptor type 1): TFactS; PMID 12782598
- IL6: TFactS; PMID 12154096
- INHA (inhibin subunit alpha): TFactS; PMID 12732619, 12861022
- INHBB: TFactS; PMID 12782598
- IRS1: TFactS; PMID 12782598, 15592430
- ITGA1 (integrin subunit alpha 1): TFactS; PMID 12782598
- JUN: Pavlidis2021, TFactS, TRRUST; PMID 16007074, 19671687, 20300972, 9990071
- KCNIP4: GOA; PMID 24115276
- KLF5: TFactS; PMID 11134343
- KLK2: TFactS; PMID 12782598
- KLK3 (kallikrein related peptidase 3): TFactS; PMID 12782598
- KRT1: TFactS; PMID 12200448
- KRT5: TFactS; PMID 12782598
- L1CAM: TFactS; PMID 15716380
- LAMC2: TFactS; PMID 11719433
- LBX1: TFactS; PMID 15579438
- LECT2: TFactS; PMID 15239100
- LEF1: NTNU curated, Pavlidis2021, TFactS; PMID 11326276, 15473860, 15728254, 17335794, 17785445
- LEP: TFactS; PMID 12861022
- LGALS3: TFactS; PMID 12782598
- LMO2: TFactS; PMID 12782598, 15592430
- LY6G6D: TFactS; PMID 15592430
- LYZ: TFactS; PMID 17273793
- MAP3K6: TFactS; PMID 12907606
- MARK4 (microtubule affinity regulating kinase 4): TFactS; PMID 11716497
- MEOX2: TFactS; PMID 15579438
- MESP1: Pavlidis2021; PMID 23417899
- MET: TFactS; PMID 12234972
- MLLT10: TFactS; PMID 15979100
- MME: TFactS; PMID 12782598
- MMP1: TFactS; PMID 12384519
- MMP13: Pavlidis2021; PMID 17971297
- MMP14: TRRUST; PMID 21517265
- MMP2: TFactS; PMID 12782598, 17306568
- MMP26: TFactS; PMID 11931652, 15006646
- MMP7: NTNU curated, TFactS, TRRUST; PMID 10362259, 10514384, 11158322, 11943708, 12200448, 12782598, 12958188, 15000152, 15457508, 15817151
- MMP9: TFactS; PMID 17306568
- MSLN: TFactS; PMID 15890249
- MSX1: TFactS; PMID 12095419, 15592430
- MSX2 (msh homeobox 2): TFactS; PMID 12095419, 12782598, 14551209, 15592430
- MT1L: TFactS; PMID 12782598
- MTAP: TFactS; PMID 15492751
- MUC6: TFactS; PMID 12782598
- MYC: NTNU curated, Pavlidis2021, SIGNOR, TFactS, TRRUST; PMID 12095419, 12907606, 15576399, 15579438, 16510874, 17360646, 17724465, 18679417, 18852287, 19561604, 19662654, 19778454 and 4 more
- MYCBP: TFactS; PMID 15979100
- MYCN (MYCN proto-oncogene, bHLH transcription factor): TFactS; PMID 15907834
- MYF5: TFactS; PMID 16936075
- MYH2: TFactS; PMID 18948405
- MYOD1: Pavlidis2021, TFactS; PMID 15031118, 18948405
- NAIP: TFactS; PMID 12907606
- NANOG: NTNU curated (sign from the factor's usual mode); PMID 20734354
- NCOA2: TRRUST (sign from the factor's usual mode); PMID 16141201
- NEDD4L: TFactS; PMID 17273793
- NEUROG1: NTNU curated, Pavlidis2021, TFactS; PMID 15031118, 15142975
- NEUROG2: Pavlidis2021; PMID 15031118
- NKD1: TFactS; PMID 15473860
- NOS2 (nitric oxide synthase 2): TFactS; PMID 16849547
- NOTCH1: TFactS; PMID 12717450
- NOTUM: Pavlidis2021, TFactS; PMID 15473860, 18429952
- NPM1: TFactS; PMID 12095419
- NPPC: TFactS; PMID 12475749
- NR1I2: Pavlidis2021; PMID 25265064
- NR4A1: TFactS; PMID 12153396
- NRCAM: TFactS, TRRUST; PMID 12183361, 17724465
- NT5E: TFactS; PMID 15149841
- NTSR1: TFactS; PMID 16299383
- OTX2 (orthodenticle homeobox 2): GOA; PMID 24431302
- PAX8: TFactS; PMID 17693601
- PCCA: TFactS; PMID 12782598
- PCSK6: TFactS; PMID 12782598
- PHEX: TFactS; PMID 19213727
- PITX2: Pavlidis2021 (sign from the factor's usual mode); PMID 20960542
- PKD1: TFactS; PMID 12048202
- PLA2G2A: TFactS; PMID 18519687
- PLAUR: TFactS; PMID 9990071
- PLD1: Pavlidis2021, TRRUST; PMID 20442281
- PLK2: TFactS; PMID 15592430
- PLS3: TFactS; PMID 12782598
- PML: TFactS; PMID 12384561
- POU5F1: Pavlidis2021; PMID 20659708
- PPARD: TFactS, TRRUST; PMID 11943708, 17724465
- PPARG: TFactS; PMID 15665104
- PPID: TFactS; PMID 16132617
- PSMD4: NTNU curated; PMID 17459097
- PTCH1: TFactS; PMID 12782598
- PTGS2: Pavlidis2021, TFactS, TRRUST; PMID 11396184, 12154096, 15592796, 17945188
- PTTG1: TFactS; PMID 15514942, 16705313
- PTX3: TFactS; PMID 14557550
- QPCT: TFactS; PMID 12782598
- RARG: TFactS (sign from the factor's usual mode); PMID 10495268
- RASGRF1: TFactS; PMID 16132617
- RBP1: TFactS; PMID 15592430
- RCN1: TFactS; PMID 12782598
- REST: TFactS (sign from the factor's usual mode); PMID 14575694
- RET (ret proto-oncogene): TFactS; PMID 14557550
- RPL29: TFactS; PMID 17273793
- RSPO2: TFactS; PMID 19213727
- RUNX2: NTNU curated, Pavlidis2021, TFactS; PMID 16043491, 16575901, 24692107
- S100A4: TFactS; PMID 17101323
- S100A6: NTNU curated; PMID 22560296
- SAA1: TFactS; PMID 12782598
- SCGB2A2: TFactS; PMID 12782598
- SEMA3C: TFactS; PMID 12782598
- SERPINA1: TFactS; PMID 12782598
- SERPINA3: TFactS; PMID 12782598
- SERPINA5: TFactS; PMID 12782598
- SERPIND1: TFactS; PMID 15592430
- SFN: TFactS; PMID 12782598
- SFRP4 (secreted frizzled related protein 4): TFactS; PMID 15579438
- SGK1: TFactS; PMID 12907606
- SIM2: TFactS; PMID 15579438
- SLC1A5: TFactS; PMID 12782598
- SLC26A2: TFactS; PMID 12782598
- SLC2A14 (solute carrier family 2 member 14): TFactS; PMID 15592430
- SLC2A3: TFactS; PMID 15592430
- SLC6A2: TFactS; PMID 12782598
- SLC7A8: TFactS; PMID 15592430
- SMC3: Pavlidis2021, TFactS; PMID 12651860
- SNAI2: NTNU curated (sign from the factor's usual mode); PMID 20128911
- SOX10: TFactS (sign from the factor's usual mode); PMID 18950534
- SP5: TFactS; PMID 16273202, 17090534
- SPAG11B: TFactS; PMID 12782598
- SPN: TFactS; PMID 16132617
- SPP1: Pavlidis2021, TFactS; PMID 19213727, 21772333
- SRSF3: TFactS; PMID 18952824
- STARD7: Pavlidis2021, TFactS, TRRUST; PMID 17273793, 19679347, 21622533
- STAT3: Pavlidis2021, TFactS; PMID 18602747
- STMN2: TFactS; PMID 16712787, 17273793
- TAGLN: TFactS; PMID 19344627
- TBX3: TFactS; PMID 15592430, 17283120
- TBXT: TFactS; PMID 10704849, 10953028, 12032083, 12234972, 14557550, 14575694, 15292219, 15579438, 16139800, 18948405
- TCF4: TFactS; PMID 11943708, 12086873, 13679048, 15806138
- TCF7 (transcription factor 7): TFactS, TRRUST; PMID 10489374, 15473860, 17724465
- TGFB2: TFactS; PMID 15579438
- TGIF1 (TGFB induced factor homeobox 1): IntAct (sign from the factor's usual mode); PMID 25873176
- TLE1: TFactS; PMID 12095419
- TNFRSF11B: NTNU curated, TFactS; PMID 16326388, 18676739
- TOB2: TFactS; PMID 12782598
- TP63: NTNU curated (sign from the factor's usual mode); PMID 18615589
- TSC22D1: TFactS; PMID 12782598
- TSPAN8: TFactS; PMID 12782598
- TTC9: TFactS; PMID 12782598
- TTLL5: TFactS; PMID 17273793
- TWIST1: TFactS; PMID 12702582
- UBE2B: TFactS; PMID 17050667
- UGCG: TFactS; PMID 12782598
- VCAN: TFactS; PMID 12095419, 15579438, 15668231
- VEGFA (vascular endothelial growth factor A): Pavlidis2021, TFactS; PMID 12810642, 16288908, 18952601
- VEGFC: TFactS; PMID 12154096
- VIM: NTNU curated, TFactS, TRRUST; PMID 12750294, 22552774
- WIF1: TFactS; PMID 15579438
- WNT11: TFactS; PMID 15592430
- ZEB1: Pavlidis2021; PMID 22080605
- ZYX: TFactS; PMID 16132617

Repressed targets (55):
- FZD1 (frizzled class receptor 1): TFactS; PMID 15473860
- RB1 (RB transcriptional corepressor 1): TRRUST; PMID 16628468
- TP53BP1 (tumor protein p53 binding protein 1): TFactS; PMID 16959035
- BGLAP (bone gamma-carboxyglutamate protein): NTNU curated; PMID 12551949
- GJA4 (gap junction protein alpha 4): TFactS; PMID 16132617
- ROCK1 (Rho associated coiled-coil containing protein kinase 1): TFactS; PMID 15979100
- ISL1 (ISL LIM homeobox 1): GOA; PMID 23270756
- ITGB1 (integrin subunit beta 1): TFactS; PMID 15979100
- CASP4 (caspase 4): TFactS; PMID 15979100
- BACE1 (beta-secretase 1): Pavlidis2021; PMID 25384422
- CASP3 (caspase 3): TFactS; PMID 12907606
- HYCC1 (hyccin PI4KA lipid kinase complex subunit 1): TFactS; PMID 10910037
- KLF4 (KLF transcription factor 4): TFactS; PMID 12387883
- TMOD1 (tropomodulin 1): TFactS; PMID 16132617
- APP (amyloid beta precursor protein): TFactS; PMID 15979100
- PDCD6IP (programmed cell death 6 interacting protein): TFactS; PMID 16959035
- NFKBIA (NFKB inhibitor alpha): TFactS; PMID 16959035
- TPO (thyroid peroxidase): TFactS; PMID 17400807
- BMP4 (bone morphogenetic protein 4): TFactS; PMID 10601040, 12782598, 15907834
- BAG2 (BAG cochaperone 2): TFactS; PMID 16959035
- CXCL12 (C-X-C motif chemokine ligand 12): TFactS; PMID 16132617
- ISYNA1 (inositol-3-phosphate synthase 1): TFactS; PMID 15592430
- ADAM2 (ADAM metallopeptidase domain 2): TFactS; PMID 15979100
- IGFBP6 (insulin like growth factor binding protein 6): TFactS; PMID 14737101
- DAP3 (death associated protein 3): TFactS; PMID 16959035
- MYBL2 (MYB proto-oncogene like 2): TFactS; PMID 16959035
- PTEN (phosphatase and tensin homolog): TFactS; PMID 16959035
- AATF (apoptosis antagonizing transcription factor): TFactS; PMID 16959035
- CCL7 (C-C motif chemokine ligand 7): TFactS; PMID 11118053
- LRP1 (LDL receptor related protein 1): TFactS; PMID 15473860
- DSP (desmoplakin): TFactS; PMID 15979100
- CDKN1C (cyclin dependent kinase inhibitor 1C): TFactS; PMID 14557550
- NKX2-2 (NK2 homeobox 2): TFactS; PMID 16950124
- CDKN1B (cyclin dependent kinase inhibitor 1B): TFactS; PMID 14557550
- CDKN1A (cyclin dependent kinase inhibitor 1A): TFactS; PMID 14637149
- CYCS (cytochrome c, somatic): TFactS; PMID 12907606
- CTNNB1 (catenin beta 1): TFactS; PMID 16959035
- SQSTM1 (sequestosome 1): Pavlidis2021; PMID 23736261
- TJP1 (tight junction protein 1): TFactS; PMID 9990071
- FADD (Fas associated via death domain): TFactS; PMID 16959035
- PDCD5 (programmed cell death 5): TFactS; PMID 16959035
- FBLN2 (fibulin 2): TFactS; PMID 16132617
- DAPK2 (death associated protein kinase 2): TFactS; PMID 18957423
- BOK (BCL2 family apoptosis regulator BOK): TFactS; PMID 12907606
- CASP7 (caspase 7): TFactS; PMID 12907606
- SDC2 (syndecan 2): TFactS; PMID 15473860
- MXD1 (MAX dimerization protein 1): TFactS; PMID 12907606
- CEBPA (CCAAT enhancer binding protein alpha): TFactS; PMID 10937998
- TP53I11 (tumor protein p53 inducible protein 11): TFactS; PMID 16959035
- SCN5A (sodium voltage-gated channel alpha subunit 5): Pavlidis2021; PMID 27068063
- BAG3 (BAG cochaperone 3): TFactS; PMID 16959035
- LIMA1 (LIM domain and actin binding 1): TFactS; PMID 15979100
- GJA5 (gap junction protein alpha 5): TFactS; PMID 16132617
- FZD2 (frizzled class receptor 2): TFactS; PMID 15473860
- HIF1A (hypoxia inducible factor 1 subunit alpha): TFactS; PMID 16959035
